Protein: Nthl1 (nth (endonuclease III)-like 1 (E.coli))
Species: Mus musculus
Database: PhosphoSitePlus regulatory sites
Protein type: DNA repair, damage; EC 4.2.99.18; Hydrolase; Lyase; Mitochondrial
UniProt: O35980

Modified sites with a known effect (1):
- K71 ubiquitylation: GEDAEPLkVPVWEPQ | function: protein degradation | PMID 29610152
